Reaction: 1,2-Diacyl-sn-glycerol(16:1(9Z)/20:5(5Z,8Z,11Z,14Z,17Z)) + Phosphatidylethanolamine(16:0/22:6(4Z,7Z,10Z,13Z,16Z,19Z)) = Triacylglycerol (16:1(9Z)/20:5(5Z,8Z,11Z,14Z,17Z)/22:6(4Z,7Z,10Z,13Z,16Z,19Z)) + 1-hexadecanoyl-sn-glycero-3-phosphoethanolamine
Not balanced or not checked.
Compounds:
- 1,2-Diacyl-sn-glycerol(16:1(9Z)/20:5(5Z,8Z,11Z,14Z,17Z)) (MNXM1091529; biggM:12dgr1619Z205n3)
- Phosphatidylethanolamine(16:0/22:6(4Z,7Z,10Z,13Z,16Z,19Z)) (MNXM1093854; biggM:pe160226n3)
- Triacylglycerol (16:1(9Z)/20:5(5Z,8Z,11Z,14Z,17Z)/22:6(4Z,7Z,10Z,13Z,16Z,19Z)) (MNXM1094211; biggM:tag1619Z205n3226n3)
- 1-hexadecanoyl-sn-glycero-3-phosphoethanolamine (MNXM32511; chebi:73004), C21H44NO7P, charge 0, SMILES CCCCCCCCCCCCCCCC(=O)OC[C@@H](O)COP(=O)([O-])OCC[NH3+]

The same reaction in each source database:
- BiGG: 1-Acyl-sn-glycero-3-phosphoethanolamine (n-C16:0) + Triacylglycerol (16:1(9Z)/20:5(5Z,8Z,11Z,14Z,17Z)/22:6(4Z,7Z,10Z,13Z,16Z,19Z)) = 1,2-Diacyl-sn-glycerol(16:1(9Z)/20:5(5Z,8Z,11Z,14Z,17Z)) + Phosphatidylethanolamine(16:0/22:6(4Z,7Z,10Z,13Z,16Z,19Z))

Names: Phospholipid: diacylglycerol acyltransferase (16:1(9Z)/20:5(5Z,8Z,11Z,14Z,17Z)/22:6(4Z,7Z,10Z,13Z,16Z,19Z))

Source identifiers: BiGG PLDAGAT_HDE_EPA_DHA_PE_10_c
MetaNetX MNXR161252
